Text mining of the figure suggests these Danio rerio genes: akt2, acox1, tg
Text mining of the figure suggests these Homo sapiens genes: AKT2, ACOX1, TG
Text mining of the figure suggests these Mus musculus genes: oh, Akt2, Acox1, Tg

Caption: Effect of RPMP and emodin on genes expression profiles. (A) mRNA expression of PI3K on larval zebrafish; (B) mRNA expression of AKT2 on larval zebrafish;(C) mRNA expression of AMPKα on larval zebrafish; (D) mRNA expression of PPARα on larval zebrafish; (E) mRNA expression of ACOX1 on larval zebrafish; (F) mRNAexpression of CPT-1a on larval zebrafish; (G) mRNA expression of AdipoR2 on larval zebrafish; (H) AMPK signaling pathway of RPMP and emodin in the treatment of nonalcoholicfatty liver disease on larval zebrafish. Values are expressed as mean ± SD in each group. **p < 0.01, ***p < 0.001 egg yolk powder group versus Con group. #p <0.05, ##p < 0.01, ###p < 0.001 RPMP and emodin groups versus egg yolk powder group.
Paper: Radix Polygoni Multiflori and Its Main Component Emodin Attenuate Non-Alcoholic Fatty Liver Disease in Zebrafish by Regulation of AMPK Signaling Pathway. Linyuan Yu, et al. Drug Des Devel Ther. 2020;14:1493-1506. PMC7167271, F11
Pathway figure: Effect of RPMP and emodin on genes expression profiles
